MIBiG BGC0000680: austinol, dehydroaustinol

Organism: Aspergillus nidulans FGSC A4 (NCBI taxon 227321)
Biosynthetic class: terpene
Locus: BN001305.1, positions 293945-314538
Annotation: completeness unknown, quality questionable, entry retired (Retired in the 2.0 release for unknown reasons).

Compounds
- austinol: C25H30O8, 458.1941 Da; SMILES C[C@H]1[C@]2(O)C(O[C@@]3(C)[C@H](O)C4=C(C)[C@@]5(C=CC(OC5(C)C)=O)CC[C@@]4(C)[C@]2(C(O1)=O)C3=C)=O; database ids pubchem:3085683
- dehydroaustinol: C25H28O8, 456.1784 Da; SMILES C[C@@H]1C23C(=O)O[C@@]4([C@H]([C@@]5(O2)C(=C)[C@@]6(CC[C@@]5([C@]3(C4=C)C(=O)O1)C)C=CC(=O)OC6(C)C)O)C; database ids pubchem:25235987

References: PMID 22329759